2-Chloroacrylate (cpd31227) in ModelSEED biochemistry

formula C3H2ClO2, charge -1, mass 105.9822; SMILES C=C(Cl)C(=O)[O-]; InChIKey SZTBMYHIYNGYIA-UHFFFAOYSA-M

Synonyms: 2-Chloroacrylic acid; 2-chloroprop-2-enoate; alpha-chloroacrylate

KEGG C20609; MetaCyc CPD-15408; ChEBI 73935

Consumed in:
- NADPH + H+ + 2-Chloroacrylate => NADP + (S)-2-Chloropropanoate (rxn40222, EC 1.3.1.103)
- H2O + 2-Chloroacrylate <=> 2-chloro-2-hydroxypropanoate (rxn43978)